Thermodynamics of the reactions of glucose-6-phosphate 1-epimerase (EC 5.1.3.15), NIST TECRDB

alpha-D-Glucose 6-phosphate(aq) = beta-D-Glucose 6-phosphate(aq)
  Wurster B.; Hess B.; FEBS Lett.; 23 341 (1972). Method: enzymatic assay and spectrophotometry. Buffer: imidazole (0.050 mol dm-3) + HCl.
  - K' 1.7, T 298.15 K, pH 7.6, rating C